MNXR169813: N-hydroxythioamide S-beta-glucosyltransferase

Reaction: UDP (MNXM1102128) + an aliphatic (Z)-desulfo-glucosinolate (MNXM1560851) = UDP-alpha-D-glucose (MNXM1364019) + a (Z)-omega-(methylsulfanyl)alkyl-thiohydroximate (MNXM1560849)
Not balanced or not checked.
EC numbers: 2.4.1.195 (N-hydroxythioamide S-beta-glucosyltransferase)

The same reaction in each source database:
- Rhea 52148: a (Z)-omega-(methylsulfanyl)alkyl-thiohydroximate + UDP-alpha-D-glucose = an aliphatic (Z)-desulfo-glucosinolate + UDP
